MNXR176191: RXN-11875.c

Reaction: cycloartenol (MNXM1364405) + a demethylated methyl acceptor (MNXM96057) = 31-norcycloartenol (MNXM1370922) + Methylated-methyl-acceptors (MNXM730257)
Not balanced or not checked.
EC numbers: 2.1.1.-

The same reaction in each source database:
- ModelSEED rxn22205 (RXN-11875.c): Cycloartenol + Demethylated-methyl-acceptors = 31-norcycloartenol + Methylated-methyl-acceptors
